2 reactions in ModelSEED biochemistry, ordered through shared intermediates.

1. rxn00856 | putrescine:2-oxoglutarate aminotransferase | 2-Oxoglutarate + Putrescine <=> L-Glutamate + 4-Aminobutanal | EC 2.6.1.29, 2.6.1.82; dG'0 0.7 +/- 0.5 kcal/mol (eQuilibrator)
2. rxn01851 | 4-aminobutanal:NAD+ 1-oxidoreductase | H2O + NAD + 4-Aminobutanal => NADH + 2 H+ + GABA | EC 1.2.1.-, 1.2.1.19, 1.2.1.3; dG'0 -11.2 +/- 0.6 kcal/mol (eQuilibrator)

The MetaCyc pathway above is putrescine degradation I.
Classes: Putrescine Degradation; L-arginine Degradation; Amine and Polyamine Degradation; Proteinogenic Amino Acid Degradation; Amino Acid Degradation; Degradation/Utilization/Assimilation
Contained in: superpathway of ornithine degradation; superpathway of L-arginine, putrescine, and 4-aminobutanoate degradation; superpathway of L-arginine and L-ornithine degradation